Protein: GSS (glutathione synthetase)
Species: Homo sapiens
Database: PhosphoSitePlus regulatory sites
Protein type: EC 6.3.2.3; Ligase; Other Amino Acids Metabolism - glutathione
UniProt: P48637

Modified sites with a known effect (1):
- Y270 phosphorylation: VVYFRDGyMPRQYSL | domain GSH_synth_ATP; GSH_synthase | function: enzymatic activity, inhibited | process: carcinogenesis, inhibited; cell growth, inhibited | note: Inhibits glutathione synthesis, induces cellular oxidative stress | PMID 38295166
